# GNB5
Type: protein
Organism: Homo sapiens
Identifier: O14775
Protein name: Guanine nucleotide-binding protein subunit beta-5

Curated causal relations that act on it:
1. DRD2 (Dopamine receptor D2) up-regulates the activity of GNB5 by binding.
  Evidence (PMID 21303898; Homo sapiens): The D2-class dopamine receptors (D2, D3, and D4) couple to the Gi/o family of G proteins and thus induce inhibition of AC
2. DRD3 (Dopamine receptor D3) up-regulates the activity of GNB5 by binding.
  Evidence (PMID 21303898; Homo sapiens): The D2-class dopamine receptors (D2, D3, and D4) couple to the Gi/o family of G proteins and thus induce inhibition of AC
3. DRD4 (Dopamine receptor D4) up-regulates the activity of GNB5 by binding.
  Evidence (PMID 21303898; Homo sapiens): The D2-class dopamine receptors (D2, D3, and D4) couple to the Gi/o family of G proteins and thus induce inhibition of AC
4. GABA-B receptor (complex: GABBR2, GABBR1) up-regulates the activity of GNB5 by binding.
  Evidence (PMID 30541966; Homo sapiens): GABAB receptors are G protein-coupled receptors that mediate slow and prolonged inhibitory action, via activation of Gαi/o-type proteins. GABAB receptors mediate their inhibitory action through activating inwardly rectifying K+ channels, inactivating voltage-gated Ca2+ channels, and inhibiting adenylate cyclase.